mercaptohistidine (cpd35072) in ModelSEED biochemistry

formula C6H8N3O2S, charge -1, mass 187.216; SMILES [NH3+][C@@H](Cc1[nH]cnc1[S-])C(=O)[O-]; InChIKey WBSBVAGWUGLYEZ-VKHMYHEASA-M

MetaCyc CPD-17094

Formed in:
- L-alanin-3-yl L-histidin-5-yl S-oxide => H2O + Pyruvate + mercaptohistidine (rxn45150)
Consumed in:
- S-Adenosyl-L-methionine + mercaptohistidine <=> S-Adenosyl-homocysteine + ovothiol (rxn46271)